Slc41a3: innate immunity interactions
Curated in InnateDB. Organism: Mus musculus.

- Slc41a3 interacts with Tal1 (physical association; Slc41a3 dna). chromatin immunoprecipitation assay, hematopoietic progenitor cell, hematopoietic cell line, PMID 19346495